alpha-D-Glcp-(1->4)-alpha-D-Glcp-(1->4)-D-Glcp (Homo sapiens): relations recorded in HumanCyc
The pairs below are inferred automatically from reactions and complexes. Any citations are for those, not for the pair itself.

alpha-D-Glcp-(1->4)-alpha-D-Glcp-(1->4)-D-Glcp is used to produce D-glucopyranose; maltose.